Glycolysis in Shewanella halifaxensis (strain HAW-EB4)

Class: Carbohydrate degradation

Sub-pathway: D-glyceraldehyde 3-phosphate and glycerone phosphate from D-glucose
Step 2 of 4: Glucose-6-phosphate isomerase, gene pgi (Shal_1121), UniProt B0TJ99, EC 5.3.1.9
  alpha-D-glucose 6-phosphate = beta-D-fructose 6-phosphate [RHEA:11816]
  Location: Cytoplasm
  Evidence for the pathway: by sequence model

Sub-pathway: D-glyceraldehyde 3-phosphate from glycerone phosphate
Step 1 of 1: Triosephosphate isomerase, gene tpiA (Shal_3151), UniProt B0TQA6, EC 5.3.1.1
  D-glyceraldehyde 3-phosphate = dihydroxyacetone phosphate [RHEA:18585]
  Location: Cytoplasm
  Function: Involved in the gluconeogenesis. Catalyzes stereospecifically the conversion of dihydroxyacetone phosphate (DHAP) to D-glyceraldehyde-3-phosphate (G3P).
  Evidence for the pathway: by sequence model

Sub-pathway: pyruvate from D-glyceraldehyde 3-phosphate
Step 2 of 5: Phosphoglycerate kinase, gene pgk (Shal_0846), UniProt B0TUC1, EC 2.7.2.3
  (2R)-3-phosphoglycerate + ATP = (2R)-3-phospho-glyceroyl phosphate + ADP [RHEA:14801]
  Location: Cytoplasm
  Evidence for the pathway: by sequence model
Step 3 of 5: 2,3-bisphosphoglycerate-independent phosphoglycerate mutase, gene gpmI (Shal_0043), UniProt B0TLE6, EC 5.4.2.12
  (2R)-2-phosphoglycerate = (2R)-3-phosphoglycerate [RHEA:15901]
  Cofactors: Mn(2+)
  Function: Catalyzes the interconversion of 2-phosphoglycerate and 3-phosphoglycerate.
  Evidence for the pathway: by sequence model
Step 4 of 5: Enolase, gene eno (Shal_1222), UniProt B0TK04, EC 4.2.1.11
  (2R)-2-phosphoglycerate = phosphoenolpyruvate + H2O [RHEA:10164]
  Cofactors: Mg(2+)
  Location: Cytoplasm. Secreted. Cell surface
  Evidence for the pathway: by sequence model
